Regulon: L20_leader regulon
Species: Lactobacillus johnsonii NCC 533
Database: RegPrecise 3
Biological process: Ribosome biogenesis
Regulator family: RF00558
Regulog: L20_leader - Lactobacillaceae
Regulator type: RNA regulatory element
Size: 3 genes in 1 operons
Method: comparative genomics reconstruction; positions are relative to the first gene's start codon

Regulated operons:
- infC-rpmI-rplT. Element: TGAGAACAAGAAGAA... at -152 (score 66.9). Genes: infC (LJ1641): Translation initiation factor 3; rpmI (LJ1640b): LSU ribosomal protein L35p; rplT (LJ1640): LSU ribosomal protein L20p.
